acetyl-CoA:(3S)-3,6-diaminohexanoate N6-acetyltransferase
KEGG reaction R11701

Equation:
Acetyl-CoA + (3S)-3,6-Diaminohexanoate <=> CoA + (3S)-6-Acetamido-3-aminohexanoate

Compounds:
  CoA (C00010, C21H36N7O16P3S)
  Acetyl-CoA (C00024, C23H38N7O17P3S)
  (3S)-3,6-Diaminohexanoate (C01142, C6H14N2O2)
  (3S)-6-Acetamido-3-aminohexanoate (C21604, C8H16N2O3)

Substrate-product pairs:
  (3S)-3,6-Diaminohexanoate / (3S)-6-Acetamido-3-aminohexanoate (RC00096)

Enzymes:
  beta-lysine N6-acetyltransferase (EC 2.3.1.264)

Orthologs:
  beta-lysine N6-acetyltransferase (ablB, K21935)

Cross-references:
  RHEA: 33022
